Increase, cytosolic fatty acid
Key event 1305, AOP-Wiki

Level of organisation: Cellular
Upstream events: Inhibition, Fatty Acid Beta Oxidation
Downstream events: Increase, Liver steatosis
Taxa (evidence): Vertebrates (high)
Life stages: All life stages (high)
Sex: Unspecific (high)

Part of:
- Inhibition of fatty acid beta oxidation leading to nonalcoholic steatohepatitis (NASH) (AOP 213, as key event)

How it works:
Biological state: amount of fatty acid in the cytosol
Biological compartment: cytosol
General role in biology: fatty acids are a storage form for energy. Fatty acids are metabolized in hepatocytes into glucose.

How it is measured or detected:
Cytosolic fatty acid content can be measured in many ways. These include lipidomics approaches and histological staining.

Taxonomic applicability:
Fatty acids are well known energy storage molecules used in many vertebrates.